Caption: The role of PARP in the repair of single-strand DNA breaks via the base excision repair pathway.
Paper: The Emerging Role of PARP Inhibitors in the Treatment of Epithelial Ovarian Cancer. Lilian T. Gien, et al. J Oncol. 2010;2010:151750. PMC2798102, F1
Pathway figure: PARP in the repair of single-strand DNA breaks via the base excision repair pathway
